Reaction: 3 S-adenosyl-L-homocysteine + 3 H(+) + NNN-Trimethyl-Ornithine-Lipid = 3 S-adenosyl-L-methionine + ORNITHINE-LIPIDS
Mass and charge balanced.
Compounds:
- S-adenosyl-L-homocysteine (MNXM1102167; chebi:57856), C14H20N6O5S, charge 0, SMILES NC1=NC=NC2=C1N=CN2[C@@H]1O[C@H](CSCC[C@H]([NH3+])C(=O)[O-])[C@@H](O)[C@H]1O
- H(+) (MNXM1; mnx:PROTON), H, charge 1, SMILES [H+]
- NNN-Trimethyl-Ornithine-Lipid (MNXM744358; seedM:cpd37113), C14H24N2O5*2, charge 0, SMILES [*]CC(=O)O[C@H](C[*])CC(=O)N[C@@H](CCC[N+](C)(C)C)C(=O)[O-]
- S-adenosyl-L-methionine (MNXM1363767; chebi:59789), C15H23N6O5S, charge 1, SMILES C[S+](CC[C@H]([NH3+])C(=O)[O-])C[C@H]1O[C@@H](N2C=NC3=C2N=CN=C3N)[C@H](O)[C@@H]1O
- ORNITHINE-LIPIDS (MNXM732252; seedM:cpd27709), C11H18N2O5*2, charge 0, SMILES [*]CC(=O)O[C@H](C[*])CC(=O)N[C@@H](CCC[NH3+])C(=O)[O-]

The same reaction in each source database:
- ModelSEED: 3 S-Adenosyl-L-methionine + ORNITHINE-LIPIDS = 3 S-Adenosyl-homocysteine + 3 H+ + NNN-Trimethyl-Ornithine-Lipid

Names: ornithine lipid N-methyltransferase
EC numbers: 2.1.1.344 (ornithine lipid N-methyltransferase)
Source identifiers: ModelSEED rxn42330
MetaNetX MNXR184546
